Pathway figure: Under Hypoxic Conditions, The Energy Metabolism of Cardiomyocytes ChangesMany of the discussed pathways show protection against ischemia-reperfusion injury (IRI) (green arrows) or are protective if blocked (red arrows)
Paper: Metabolic Adaptations and Therapies in Cardiac Hypoxia. Huili Li, et al. JACC Basic Transl Sci. 2025 Jun;10(6). PMC12230486, F1
Candidate Homo sapiens genes, from OCR of the figure and alias matching: PAX5, IKZF1, G6PD, PGD, TIGAR, MYC, F2, LDHA, SHMT2, IDH2, TXN, PDK1, FH, SHD, SIRT4, GLS

Caption: Under Hypoxic Conditions, The Energy Metabolism of Cardiomyocytes ChangesMany of the discussed pathways show protection against ischemia-reperfusion injury (IRI) (green arrows) or are protective if blocked (red arrows). This figure illustrates the roles of glycolysis, fatty acid metabolism, ketone body metabolism, and lactate metabolism
